Possible Mus musculus genes, matched automatically to the figure's text: Msc, Runx2, tor

Caption: The indirect pathway is dependent on adipogenesis, which includes not only the role of PPARγ in the allocation of stem cells, but also the potential negative regulation derived from adipocytes. The direct mechanism is independent on adipogenesis. The endogenous PPARγ in osteoblasts strongly inhibits the mTOR activity, thus inhibiting Runx2/Osteocalcin mediated osteoblastic differentiation.
Paper: Osteoblast-targeted Suppression of PPARγ Increases Osteogenesis through Activation of mTOR Signaling. H. Sun, et al. Stem Cells. ;31(10):10.1002/stem.1455. PMC3812401, F6
Pathway figure: Osteoblast-targeted Suppression of PPARG Increases Osteogenesis through Activation of mTOR Signaling
